MNXR187759: reaction in the MetaNetX namespace

Reaction: Reduced flavin + O2 + 30-hydroxyobtusifoliol = Flavin + 30-oxoobtusifoliol + 2 H2O
Not balanced or not checked.
Compounds:
- Reduced flavin (MNXM728242; seedM:cpd21035), C12H11N4O2*, charge 0, SMILES [*]N1C2=CC(C)=C(C)C=C2NC2C(=O)NC(=O)N=C21
- O2 (MNXM735438; chebi:15379), O2, charge 0, SMILES O=O
- 30-hydroxyobtusifoliol (MNXM819103; metacycM:CPD-21438), C30H50O2, charge 0, SMILES C=C(CC[C@@H](C)[C@H]1CC[C@@]2(CO)C3=C(CC[C@]12C)[C@@]1(C)CC[C@H](O)[C@@H](C)[C@@H]1CC3)C(C)C
- Flavin (MNXM729101; seedM:cpd11630), C12H9N4O2*, charge 0, SMILES [*]N1C2=CC(C)=C(C)C=C2N=C2C(=O)NC(=O)N=C21
- 30-oxoobtusifoliol (MNXM819104; metacycM:CPD-21439), C30H48O2, charge 0, SMILES C=C(CC[C@@H](C)[C@H]1CC[C@@]2(C=O)C3=C(CC[C@]12C)[C@@]1(C)CC[C@H](O)[C@@H](C)[C@@H]1CC3)C(C)C
- H2O (WATER; mnx:WATER), H2O, charge 0, SMILES [H]O[H]

The same reaction in each source database:
- ModelSEED rxn48011: O2 + Reduced flavin + 30-hydroxyobtusifoliol = 2 H2O + H+ + Flavin + 30-oxoobtusifoliol
